BioModels BIOMD0000000147: ODea2007_IkappaB

Organism: Mus musculus
Publication: PMID 17486138
Annotated as: KEGG mmu04660, GO:0007249

O'Dea, E.L., Barken, D., Peralta, R.Q., Tran K.T., Werner, S.L., Kearns, J.D., Levchenko, A., Hoffmann, A. A homeostatic model of IkB metabolism to control constitutive activity. Molecular Systems Biology, 3:111, pp. 1-7. 2007
The original model was written and simulated within MathWorks MatLab 2006a using the ode15s (stiff/NDF) solver. It is highly recommended that those wanting to model this system use the MatLab version which we will freely provide upon request. As always, simulation results vary according to the numerical solver used.
BioModels DB curation: The model reproduces the values of diffferent species depicted in Fig 3A and 3B (wt) of the paper corresponding to Model1.1. To depict the the total IkB alpha, beta epsilon species, three additional parameters and their corresponding assignment rules have been introduced in this model by the creator. Model succesfully tested on MathSBML.

Compartments: cytoplasm (size 1) GO:0005737; nucleus (size 1) GO:0005634

Species
- IkBat [nucleus]: symbol IkBa_mRNA; initial 0
- IkBa [cytoplasm]: symbol IkBa_cytoplasm; initial 0; UniProt Q9Z1E3 Nfkbia
- IkBan [nucleus]: symbol IkBa_nucleus; initial 0; UniProt Q9Z1E3 Nfkbia
- IkBaIKK [cytoplasm]: initial 0; UniProt O88351 Ikbkb; UniProt O88522 Ikbkg; UniProt Q60680 Chuk; UniProt Q9Z1E3 Nfkbia
- IkBaNFkB [cytoplasm]: symbol IkBaNFkB_cytoplasm; initial 0.06; UniProt P25799 Nfkb1; UniProt Q9Z1E3 Nfkbia
- IkBaNFkBn [nucleus]: symbol IkBaNFkB_nucleus; initial 0; UniProt P25799 Nfkb1; UniProt Q9Z1E3 Nfkbia
- IkBaIKKNFkB [cytoplasm]: initial 0; UniProt P25799 Nfkb1; UniProt O88522 Ikbkg; UniProt Q60680 Chuk; UniProt O88351 Ikbkb; UniProt Q9Z1E3 Nfkbia
- NFkB [cytoplasm]: symbol NFkB_cytoplasm; initial 0; UniProt P25799 Nfkb1
- IKK [cytoplasm]: initial 0.001; UniProt O88351 Ikbkb; UniProt O88522 Ikbkg; UniProt Q60680 Chuk
- NFkBn [nucleus]: symbol NFkB_nucleus; initial 0; UniProt P25799 Nfkb1
- IkBbIKK [cytoplasm]: initial 0; UniProt Q60778 Nfkbib; UniProt O88351 Ikbkb; UniProt O88522 Ikbkg; UniProt Q60680 Chuk
- IkBbIKKNFkB [cytoplasm]: initial 0; UniProt Q60778 Nfkbib; UniProt P25799 Nfkb1; UniProt O88351 Ikbkb; UniProt O88522 Ikbkg; UniProt Q60680 Chuk
- IkBbNFkBn [nucleus]: symbol IkBbNFkB_nucleus; initial 0; UniProt Q60778 Nfkbib; UniProt P25799 Nfkb1
- IkBbNFkB [cytoplasm]: symbol IkBbNFkB_cytoplasm; initial 0.03; UniProt Q60778 Nfkbib; UniProt P25799 Nfkb1
- IkBbn [nucleus]: symbol IkBb_nucleus; initial 0; UniProt Q60778 Nfkbib
- IkBb [cytoplasm]: symbol IkBb_cytoplasm; initial 0; UniProt Q60778 Nfkbib
- IkBbt [nucleus]: symbol IkBb_mRNA; initial 0
- IkBet [nucleus]: symbol IkBe_mRNA; initial 0
- IkBe [cytoplasm]: symbol IkBe_cytoplasm; initial 0; UniProt O54910 Nfkbie
- IkBen [nucleus]: symbol IkBe_nucleus; initial 0; UniProt O54910 Nfkbie
- IkBeNFkB [cytoplasm]: symbol IkBeNFkB_cytoplasm; initial 0.01; UniProt O54910 Nfkbie; UniProt P25799 Nfkb1
- IkBeNFkBn [nucleus]: symbol IkBeNFkB_nucleus; initial 0; UniProt O54910 Nfkbie; UniProt P25799 Nfkb1
- IkBeIKKNFkB [cytoplasm]: initial 0; UniProt O54910 Nfkbie; UniProt P25799 Nfkb1; UniProt O88351 Ikbkb; UniProt O88522 Ikbkg; UniProt Q60680 Chuk
- IkBeIKK [cytoplasm]: initial 0; UniProt O54910 Nfkbie; UniProt O88351 Ikbkb; UniProt O88522 Ikbkg; UniProt Q60680 Chuk

Reactions
1. txn_a: (nothing) => IkBat [nucleus]
   rate = nucleus * tr2a
   with tr2a = 0.0001848 uM per min
   GO:0006351
2. mdeg_a: IkBat [nucleus] => (nothing)
   rate = nucleus * tr3a * IkBa_mRNA
   with tr3a = 0.0168 per min
   GO:0006402
3. tsl_a: IkBat [nucleus] => IkBat [nucleus] + IkBa [cytoplasm]
   rate = nucleus * tr1a * IkBa_mRNA
   with tr1a = 0.2448 per min
   GO:0006412
4. int_ai: IkBa [cytoplasm] + IKK [cytoplasm] <=> IkBaIKK [cytoplasm]
   rate = cytoplasm * (a1 * IkBa_cytoplasm * IKK - d1_1 * IkBaIKK)
   with a1 = 1.35 per uM per min, d1_1 = 0.075 per min
   GO:0005515
5. int_an: IkBa [cytoplasm] + NFkB [cytoplasm] <=> IkBaNFkB [cytoplasm]
   rate = cytoplasm * (a4_1 * IkBa_cytoplasm * NFkB_cytoplasm - d4_1 * IkBaNFkB_cytoplasm)
   with a4_1 = 30 per uM per min, d4_1 = 6e-05 per min
   GO:0032088, GO:0005515
6. int_an_n: IkBan [nucleus] + NFkBn [nucleus] <=> IkBaNFkBn [nucleus]
   rate = nucleus * (a4_2 * IkBa_nucleus * NFkB_nucleus - d4_2 * IkBaNFkB_nucleus)
   with a4_2 = 30 per uM per min, d4_2 = 6e-05 per min
   GO:0008134, GO:0005515
7. int_2ani: IkBaNFkB [cytoplasm] + IKK [cytoplasm] <=> IkBaIKKNFkB [cytoplasm]
   rate = cytoplasm * (a7 * IkBaNFkB_cytoplasm * IKK - d1_2 * IkBaIKKNFkB)
   with a7 = 11.1 per uM per min, d1_2 = 0.075 per min
   GO:0005515
8. int_2ain: IkBaIKK [cytoplasm] + NFkB [cytoplasm] <=> IkBaIKKNFkB [cytoplasm]
   rate = cytoplasm * (a4_3 * IkBaIKK * NFkB_cytoplasm - d4_3 * IkBaIKKNFkB)
   with a4_3 = 30 per uM per min, d4_3 = 6e-05 per min
   GO:0008134, GO:0005515
9. deg_a: IkBa [cytoplasm] => (nothing)
   rate = cytoplasm * deg1_c * IkBa_cytoplasm
   with deg1_c = 0.12 per min
   GO:0044257
10. deg_a_n: IkBan [nucleus] => (nothing)
   rate = nucleus * deg1_n * IkBa_nucleus
   with deg1_n = 0.12 per min
   GO:0044257
11. deg_an_n: IkBaNFkBn [nucleus] => NFkBn [nucleus]
   rate = nucleus * deg4_n * IkBaNFkB_nucleus
   with deg4_n = 6e-05 per min
   GO:0044257
12. deg_an: IkBaNFkB [cytoplasm] => NFkB [cytoplasm]
   rate = cytoplasm * deg4_c * IkBaNFkB_cytoplasm
   with deg4_c = 6e-05 per min
   GO:0044257
13. deg_ai: IkBaIKK [cytoplasm] => IKK [cytoplasm]
   rate = cytoplasm * r1 * IkBaIKK
   with r1 = 0.072 per min
   EC 2.7.11.10, GO:0008384
14. deg_ain: IkBaIKKNFkB [cytoplasm] => NFkB [cytoplasm] + IKK [cytoplasm]
   rate = cytoplasm * r4 * IkBaIKKNFkB
   with r4 = 0.36 per min
   EC 2.7.11.10, GO:0051092, GO:0008384
15. loc_a: IkBa [cytoplasm] <=> IkBan [nucleus]
   rate = cytoplasm * tp1a * IkBa_cytoplasm - nucleus * tp2a * IkBa_nucleus
   with tp1a = 0.018 per min, tp2a = 0.012 per min
   GO:0000060
16. loc_an: IkBaNFkBn [nucleus] => IkBaNFkB [cytoplasm]
   rate = nucleus * k2_a * IkBaNFkB_nucleus
   with k2_a = 0.828 per min
   GO:0006611
17. loc_bn: IkBbNFkBn [nucleus] => IkBbNFkB [cytoplasm]
   rate = nucleus * k2_b * IkBbNFkB_nucleus
   with k2_b = 0.414 per min
   GO:0006611
18. loc_b: IkBb [cytoplasm] <=> IkBbn [nucleus]
   rate = cytoplasm * tp1b * IkBb_cytoplasm - nucleus * tp2b * IkBb_nucleus
   with tp1b = 0.018 per min, tp2b = 0.012 per min
   GO:0000060
19. deg_bin: IkBbIKKNFkB [cytoplasm] => NFkB [cytoplasm] + IKK [cytoplasm]
   rate = cytoplasm * r5 * IkBbIKKNFkB
   with r5 = 0.12 per min
   EC 2.7.11.10, GO:0051092, GO:0008384
20. deg_bi: IkBbIKK [cytoplasm] => IKK [cytoplasm]
   rate = cytoplasm * r2 * IkBbIKK
   with r2 = 0.024 per min
   EC 2.7.11.10, GO:0008384
21. deg_bn: IkBbNFkB [cytoplasm] => NFkB [cytoplasm]
   rate = cytoplasm * deg5_c * IkBbNFkB_cytoplasm
   with deg5_c = 6e-05 per min
   GO:0044257
22. deg_bn_n: IkBbNFkBn [nucleus] => NFkBn [nucleus]
   rate = nucleus * deg5_n * IkBbNFkB_nucleus
   with deg5_n = 6e-05 per min
   GO:0044257
23. deg_b_n: IkBbn [nucleus] => (nothing)
   rate = nucleus * deg2_n * IkBb_nucleus
   with deg2_n = 0.18 per min
   GO:0044257
24. deg_b: IkBb [cytoplasm] => (nothing)
   rate = cytoplasm * deg2_c * IkBb_cytoplasm
   with deg2_c = 0.18 per min
   GO:0044257
25. int_2bin: IkBbIKK [cytoplasm] + NFkB [cytoplasm] <=> IkBbIKKNFkB [cytoplasm]
   rate = cytoplasm * (a5_3 * IkBbIKK * NFkB_cytoplasm - d5_3 * IkBbIKKNFkB)
   with a5_3 = 30 per uM per min, d5_3 = 6e-05 per min
   GO:0008134, GO:0005515
26. int_2bni: IkBbNFkB [cytoplasm] + IKK [cytoplasm] <=> IkBbIKKNFkB [cytoplasm]
   rate = cytoplasm * (a8 * IkBbNFkB_cytoplasm * IKK - d2_2 * IkBbIKKNFkB)
   with a8 = 2.88 per uM per min, d2_2 = 0.105 per min
   GO:0005515
27. int_bn_n: IkBbn [nucleus] + NFkBn [nucleus] <=> IkBbNFkBn [nucleus]
   rate = nucleus * (a5_2 * IkBb_nucleus * NFkB_nucleus - d5_2 * IkBbNFkB_nucleus)
   with a5_2 = 30 per uM per min, d5_2 = 6e-05 per min
   GO:0008134, GO:0005515
28. int_bn: IkBb [cytoplasm] + NFkB [cytoplasm] <=> IkBbNFkB [cytoplasm]
   rate = cytoplasm * (a5_1 * IkBb_cytoplasm * NFkB_cytoplasm - d5_1 * IkBbNFkB_cytoplasm)
   with a5_1 = 30 per uM per min, d5_1 = 6e-05 per min
   GO:0032088, GO:0005515
29. int_bi: IkBb [cytoplasm] + IKK [cytoplasm] <=> IkBbIKK [cytoplasm]
   rate = cytoplasm * (a2 * IkBb_cytoplasm * IKK - d2_1 * IkBbIKK)
   with a2 = 0.36 per uM per min, d2_1 = 0.105 per min
   GO:0005515
30. tsl_b: IkBbt [nucleus] => IkBbt [nucleus] + IkBb [cytoplasm]
   rate = nucleus * tr1b * IkBb_mRNA
   with tr1b = 0.2448 per min
   GO:0006412
31. mdeg_b: IkBbt [nucleus] => (nothing)
   rate = nucleus * tr3b * IkBb_mRNA
   with tr3b = 0.0168 per min
   GO:0006402
32. txn_b: (nothing) => IkBbt [nucleus]
   rate = nucleus * tr2b
   with tr2b = 4.272e-05 uM per min
   GO:0006351
33. loc_n: NFkB [cytoplasm] <=> NFkBn [nucleus]
   rate = cytoplasm * k1_2 * NFkB_cytoplasm - nucleus * k1_1 * NFkB_nucleus
   with k1_2 = 5.4 per min, k1_1 = 0.0048 per min
   GO:0000060
34. txn_e: (nothing) => IkBet [nucleus]
   rate = nucleus * tr2e
   with tr2e = 3.048e-05 uM per min
   GO:0006351
35. mdeg_e: IkBet [nucleus] => (nothing)
   rate = nucleus * tr3e * IkBe_mRNA
   with tr3e = 0.0168 per min
   GO:0006402
36. tsl_e: IkBet [nucleus] => IkBet [nucleus] + IkBe [cytoplasm]
   rate = nucleus * tr1e * IkBe_mRNA
   with tr1e = 0.2448 per min
   GO:0006412
37. int_ei: IkBe [cytoplasm] + IKK [cytoplasm] <=> IkBeIKK [cytoplasm]
   rate = cytoplasm * (a3 * IkBe_cytoplasm * IKK - d3_1 * IkBeIKK)
   with a3 = 0.54 per uM per min, d3_1 = 0.105 per min
   GO:0005515
38. int_en: IkBe [cytoplasm] + NFkB [cytoplasm] <=> IkBeNFkB [cytoplasm]
   rate = cytoplasm * (a6_1 * IkBe_cytoplasm * NFkB_cytoplasm - d6_1 * IkBeNFkB_cytoplasm)
   with a6_1 = 30 per uM per min, d6_1 = 6e-05 per min
   GO:0005515, GO:0032088
39. int_en_n: IkBen [nucleus] + NFkBn [nucleus] <=> IkBeNFkBn [nucleus]
   rate = nucleus * (a6_2 * IkBe_nucleus * NFkB_nucleus - d6_2 * IkBeNFkB_nucleus)
   with a6_2 = 30 per uM per min, d6_2 = 6e-05 per min
   GO:0005515, GO:0008134
40. int_2eni: IkBeNFkB [cytoplasm] + IKK [cytoplasm] <=> IkBeIKKNFkB [cytoplasm]
   rate = cytoplasm * (a9 * IkBeNFkB_cytoplasm * IKK - d3_2 * IkBeIKKNFkB)
   with a9 = 4.2 per uM per min, d3_2 = 0.105 per min
   GO:0005515
41. int_2ein: IkBeIKK [cytoplasm] + NFkB [cytoplasm] <=> IkBeIKKNFkB [cytoplasm]
   rate = cytoplasm * (a6_3 * IkBeIKK * NFkB_cytoplasm - d6_3 * IkBeIKKNFkB)
   with a6_3 = 30 per uM per min, d6_3 = 6e-05 per min
   GO:0005515, GO:0008134
42. deg_e: IkBe [cytoplasm] => (nothing)
   rate = cytoplasm * deg3_c * IkBe_cytoplasm
   with deg3_c = 0.18 per min
   GO:0044257
43. deg_e_n: IkBen [nucleus] => (nothing)
   rate = nucleus * deg3_n * IkBe_nucleus
   with deg3_n = 0.18 per min
   GO:0044257
44. deg_en_n: IkBeNFkBn [nucleus] => NFkBn [nucleus]
   rate = nucleus * deg6_n * IkBeNFkB_nucleus
   with deg6_n = 6e-05 per min
   GO:0044257
45. deg_en: IkBeNFkB [cytoplasm] => NFkB [cytoplasm]
   rate = cytoplasm * deg6_c * IkBeNFkB_cytoplasm
   with deg6_c = 6e-05 per min
   GO:0044257
46. deg_ei: IkBeIKK [cytoplasm] => IKK [cytoplasm]
   rate = cytoplasm * r3 * IkBeIKK
   with r3 = 0.036 per min
   EC 2.7.11.10, GO:0008384
47. deg_ein: IkBeIKKNFkB [cytoplasm] => NFkB [cytoplasm] + IKK [cytoplasm]
   rate = cytoplasm * r6 * IkBeIKKNFkB
   with r6 = 0.18 per min
   EC 2.7.11.10, GO:0008384, GO:0051092
48. loc_e: IkBe [cytoplasm] <=> IkBen [nucleus]
   rate = cytoplasm * tp1e * IkBe_cytoplasm - nucleus * tp2e * IkBe_nucleus
   with tp1e = 0.018 per min, tp2e = 0.012 per min
   GO:0000060
49. loc_en: IkBeNFkBn [nucleus] => IkBeNFkB [cytoplasm]
   rate = nucleus * k2_e * IkBeNFkB_nucleus
   with k2_e = 0.414 per min
   GO:0006611
50. IKK_deg: IKK [cytoplasm] => (nothing)
   rate = cytoplasm * k_IKK_deg * IKK
   with k_IKK_deg (IKK_deg) = 0 per min
   GO:0044257
51. itxn_a: (nothing) => IkBat [nucleus]
   modifier: NFkBn [nucleus] (raises the rate)
   rate = nucleus * tr2a_i * NFkB_nucleus^2
   with tr2a_i = 1.98 per uM per min
   GO:0006351

Rules and equations
- Total_IkBalpha = IkBa_cytoplasm + IkBa_nucleus + IkBaIKK + IkBaIKKNFkB + IkBaNFkB_cytoplasm + IkBaNFkB_nucleus
- Total_IkBbeta = IkBb_cytoplasm + IkBb_nucleus + IkBbIKK + IkBbIKKNFkB + IkBbNFkB_cytoplasm + IkBbNFkB_nucleus
- Total_IkBeps = IkBe_cytoplasm + IkBe_nucleus + IkBeIKK + IkBeIKKNFkB + IkBeNFkB_cytoplasm + IkBeNFkB_nucleus